Pathway: glycogen biosynthesis
Organism: Desulfitobacterium hafniense (strain DSM 10664 / DCB-2)

Class: Glycan biosynthesis

Member: Glycogen synthase, gene glgA (Dhaf_3196), UniProt B8G1G3, EC 2.4.1.21
  [(1->4)-alpha-D-glucosyl](n) + ADP-alpha-D-glucose = [(1->4)-alpha-D-glucosyl](n+1) + ADP + H(+) [RHEA:18189]
  Evidence for the pathway: by sequence model
Member: Glucose-1-phosphate adenylyltransferase, gene glgC (Dhaf_3198), UniProt B8G1G5, EC 2.7.7.27
  alpha-D-glucose 1-phosphate + ATP + H(+) = ADP-alpha-D-glucose + diphosphate [RHEA:12120]
  Function: Involved in the biosynthesis of ADP-glucose, a building block required for the elongation reactions to produce glycogen. Catalyzes the reaction between ATP and alpha-D-glucose 1-phosphate (G1P) to produce pyrophosphate and ADP-Glc.
  Evidence for the pathway: by sequence model
